Enzyme: TPK2
Species: Saccharomyces cerevisiae
Database: iPTMnet
Note: the organism is that of the substrates

Substrates (phosphorylation sites) (1):
- RCN2 (Rcn2p): S152 (PhosphoGRID); S157 (PhosphoGRID); T132 (PhosphoGRID); PMID 11875433, 15665377, 17330950, 17563356, 18407956, 19684113, 19779198, 19795423, 19823750, 20702584, 21177495
